Identification of a miRSNP Regulatory Axis in Abdominal Aortic Aneurysm by a Network and Pathway-Based Integrative Analysis
Identification of a miRSNP Regulatory Axis in Abdominal Aortic Aneurysm by a Network and Pathway-Based Integrative Analysis. Shenrong Liu, et al. Oxid Med Cell Longev. 2022;2022:8776566. PMC9586150, F7

Effect of miRNA on the AGE-RAGE signaling pathway in diabetic complications. (a) Red font indicates the protein or complex encoded by miRNA target genes. (b) The schematic diagram illustrates the potential mechanism underlying the effect of hsa-miR-20a-5p, hsa-miR-20b-5p, and hsa-miR-93-5p on the F3 gene. The gene may play an important role in AAA through the rs200713361 mutation site.

Text mining of the figure suggests these Mus musculus genes: Ace, F3, di, da, ag
